MNXR172310: aminopeptidase B

Reaction: Ala-p-nitroanilide (MNXM164505) + H2O (WATER) = 4-nitroaniline (MNXM2087) + alanine (MNXM733981)
Not balanced or not checked.
Compounds:
- Ala-p-nitroanilide (MNXM164505; sabiorkM:29241)
- H2O (WATER; mnx:WATER), H2O, charge 0, SMILES [H]O[H]
- 4-nitroaniline (MNXM2087; chebi:17064), C6H6N2O2, charge 0, SMILES NC1=CC=C([N+](=O)[O-])C=C1
- alanine (MNXM733981; chebi:16449), C3H7NO2, charge 0, SMILES CC(N)C(=O)O
EC numbers: 3.4.11; 3.4.11.6 (aminopeptidase B)

The same reaction in each source database:
- SABIO-RK 14446: H2O + Ala-p-nitroanilide = Alanine + 4-Nitroaniline
